Hivep2 (MGI:MGI:1338076)
Organism: Mus musculus
Type: Gene Ontology causal activity model

Annotated activities:
- Hivep2 has DNA-binding transcription factor activity [author statement supported by traceable reference: PMID 11668343]
- Hivep2 has metal ion binding [author statement supported by traceable reference: PMID 11668343]
- Hivep2 acts causally upstream of or within DNA-templated transcription [author statement supported by traceable reference: PMID 11668343]
- Hivep2 acts causally upstream of or within signal transduction [author statement supported by traceable reference: PMID 11668343]
Other statements:
- Hivep2 (part of transcription regulator complex) [author statement supported by traceable reference: PMID 11668343]